Organism: Homo sapiens
Source: UniProt family, family

Members (5):
LRRC8A, LRRC8B, LRRC8C, LRRC8D, LRRC8E

Category: LRRC8